Pathway figure: Diagram of the metabolic pathway networks involved in the CTG intervention
Paper: Study of the Treatment Effects of Compound Tufuling Granules in Hyperuricemic Rats Using Serum Metabolomics. Peng Wu, et al. Evid Based Complement Alternat Med. 2018;2018:3458185. PMC6206513, F5

Caption: Diagram of the metabolic pathway networks involved in the CTG intervention. The nodal molecules are represented in bold italic font. The seven related metabolites are represented in red font. The pathway names are in bold font.
